Organism: Mus musculus
Source: CORUM 5.0

Subunits:
- Gnb1
- Gng2
- Hdac4

Complex: G protein complex (Hdac4, Gnb1, Gng2)